Caption: Up-regulation of the cAMP pathway in LC as a mechanism of opiate tolerance and dependence. Top panel, Opiates acutely inhibit the functional activity of the cAMP pathway (indicated by cellular levels of cAMP and cAMP-dependent protein phosphorylation). With continued opiate exposure, functional activity of the cAMP pathway gradually recovers, and increases far above control levels following removal of the opiate (e.g., by administration of the opioid receptor antagonist naloxone). These changes in the functional state of the cAMP pathway are mediated via induction of adenylyl cyclases (AC) and protein kinase A (PKA) in response to chronic administration of opiates. Induction of these enzymes accounts for the gradual recovery in the functional activity of the cAMP pathway that occurs during chronic opiate exposure (tolerance and dependence) and activation of the cAMP pathway observed on removal of opiate (withdrawal). Bottom panel, Opiates acutely inhibit LC neurons by increasing the conductance of an inwardly rectifying K+ channel via coupling with subtypes of Gi/o and, possibly, by decreasing a Na+-dependent inward current via coupling with Gi/o and the consequent inhibition of AC, reduced levels of PKA activity, and reduced phosphorylation of the channel or pump responsible. Inhibition of the cAMP pathway also decreases the phosphorylation of many other proteins and, thereby, affects numerous other neuronal processes. For example, it reduces the phosphorylation state of cAMP response element-binding protein (CREB), which initiates some of the longer-term changes in LC function. Chronic administration of morphine increases the levels of ACI, ACVIII, PKA catalytic (cat.) and regulatory subunits, and several phosphoproteins, including CREB and tyrosine hydroxylase (TH) (indicated by red arrows). These changes contribute to the altered phenotype of the drug-addicted state. For example, the intrinsic excitability of LC neurons is increased by enhanced activity of the cAMP pathway and Na+-dependent inward current, which contributes to the tolerance, dependence, and withdrawal showed by these neurons. Up-regulation of ACVIII and TH is mediated via CREB, whereas up-regulation of ACI and of the PKA subunits appears to occur via an unidentified, CREB-independent mechanism.
Paper: Opiate-Induced Molecular and Cellular Plasticity of Ventral Tegmental Area and Locus Coeruleus Catecholamine Neurons. Michelle S. Mazei-Robison, et al. Cold Spring Harb Perspect Med. 2012 Jul;2(7):a012070. PMC3385942, Figure 4
Pathway figure: Up-regulation of the cAMP pathway in LC as a mechanism of opiate tolerance and dependence
